Category: Cytoplasmic bodies
Organism: Homo sapiens
Source: HPA subcellular, additional location

Members (19):
- BARD1, CDK9, GABPB1, MFSD2A, NFKBIZ, OTUB1, PCDHA11, POLDIP3, POLI, PPP6R2, RBM6, SLC39A2, SNRPB2, TAF5L, TAS2R5, TTC4, UPF2, YTHDF2, ZNF320